Rad51d (MGI:MGI:1261809)
GO-CAM causal activity model. Organism: Mus musculus.

Annotated activities:
- Q9EP65 acts causally upstream of or within not nucleotide-excision repair (occurs in fibroblast) [mutant phenotype: PMID 19327148]
- Q9EP85 acts causally upstream of or within not nucleotide-excision repair (occurs in fibroblast) [mutant phenotype: PMID 19327148]
- Rad51d acts causally upstream of or within chromosome organization [mutant phenotype: PMID 15781618]
- Q9EP87 acts causally upstream of or within not nucleotide-excision repair (occurs in fibroblast) [mutant phenotype: PMID 19327148]
- Q9EP92 acts causally upstream of or within not nucleotide-excision repair (occurs in fibroblast) [mutant phenotype: PMID 19327148]
- Rad51d acts causally upstream of or within DNA damage response [mutant phenotype: PMID 20813759]
- Rad51d acts causally upstream of or within interstrand cross-link repair [mutant phenotype: PMID 15781618]
- Rad51d acts causally upstream of or within regulation of cell cycle [mutant phenotype: PMID 20813759]
- Rad51d acts causally upstream of or within nucleotide-excision repair (occurs in fibroblast) [mutant phenotype: PMID 19327148]
- Q9EPA9 acts causally upstream of or within not nucleotide-excision repair (occurs in fibroblast) [mutant phenotype: PMID 19327148]
- Q9EPC0 acts causally upstream of or within not nucleotide-excision repair (occurs in fibroblast) [mutant phenotype: PMID 19327148]
- Q9EPA9 has protein binding; input Xrcc2 [physical interaction: PMID 19327148]
- Rad51d has protein binding; input Xrcc2 [physical interaction: PMID 19327148, PMID 20813759]
- Q9EP65 has protein binding; input Xrcc2 [physical interaction: PMID 19327148]
- Q9EP87 has protein binding; input Xrcc2 [physical interaction: PMID 19327148]
- Rad51d has protein binding; input Sfpq [physical interaction: PMID 20813759]
- Q9EP87 has protein binding; input Rad51c [physical interaction: PMID 19327148]
- Rad51d has protein binding; input Rad51c [physical interaction: PMID 19327148]
Other statements:
- Q9EP65 (located in cytoplasm (part of fibroblast)) [direct assay: PMID 19327148]
- Q9EP65 (located in nucleus (part of fibroblast)) [direct assay: PMID 19327148]
- Q9EP85 (located in cytoplasm (part of fibroblast)) [direct assay: PMID 19327148]
- Q9EP85 (located in nucleus (part of fibroblast)) [direct assay: PMID 19327148]
- Q9EP87 (located in cytoplasm (part of fibroblast)) [direct assay: PMID 19327148]
- Q9EP87 (located in nucleus (part of fibroblast)) [direct assay: PMID 19327148]
- Q9EP92 (located in cytoplasm (part of fibroblast)) [direct assay: PMID 19327148]
- Q9EP92 (located in nucleus (part of fibroblast)) [direct assay: PMID 19327148]
- Q9EPA9 (located in cytoplasm (part of fibroblast)) [direct assay: PMID 19327148]
- Q9EPA9 (located in nucleus (part of fibroblast)) [direct assay: PMID 19327148]
- Q9EPC0 (located in cytoplasm (part of fibroblast)) [direct assay: PMID 19327148]
- Q9EPC0 (located in nucleus (part of fibroblast)) [direct assay: PMID 19327148]
- Rad51d (located in cytoplasm (part of fibroblast)) [direct assay: PMID 19327148]
- Rad51d (located in nucleus (part of fibroblast)) [direct assay: PMID 19327148]